PI3-K-AKT signaling pathway
Lipid Signaling in Tumorigenesis. Renyan Liu, et al. Mol Cell Pharmacol. ;6(1):1-9. PMC4346139, Figure 2

Schematic of PI3-K-AKT signaling pathway.
